Organism: Homo sapiens
Source: CollecTRI2
Regulator class: other regulator or complex
Content: signed links from curated resources and from text mining of abstracts (ExTRI2); counts in brackets are statements of an increase or a decrease

Repressed targets (1):
- BCL2L1 (BCL2 like 1): SIGNOR (0 up, 3 down); PMID 12324477

Regulator: CD79A (CD79a molecule)
